Pathway figure: A working model: N-Myc differentially regulating miR-421/ATM pathway contributes to ADT resistance and Enzalutamide resistance development of prostate cancer
Paper: N-Myc promotes therapeutic resistance development of neuroendocrine prostate cancer by differentially regulating miR-421/ATM pathway. Yu Yin, et al. Mol Cancer. 2019;18:11. PMC6337850, F6
Possible Homo sapiens genes, matched automatically to the figure's text: ATM, MIR421, EZH2, E11S, ELL

Caption: A working model: N-Myc differentially regulating miR-421/ATM pathway contributes to ADT resistance and Enzalutamide resistance development of prostate cancer. N-Myc overexpression, if occurs in androgen-responsive stage (PCA cells), can overcome the ADT-induced senescence by downregulating ATM expression via miR-421 and promotes the outgrowth of ADT-resistant cancer cells. In contrast, N-Myc overexpression, if occurs in androgen-independent CRPC stage, up-regulates ATM expression by cooperating with EZH2 to suppress miR-421 expression and then de-repress its suppression on ATM. The N-Myc-induced upregulation of ATM contributes to the Enzalutamide resistance development and promotes the migration ability of CRPC cells
